Regulation of CDC42 activity
Source: NCI Pathway Interaction Database, through Pathway Commons. Organism: Homo sapiens.
Genes (13): APC, ARHGAP1, ARHGAP10, ARHGAP17, ARHGDIA, ARHGEF7, CDC42, DOCK11, GIT1, PLCG1, RACGAP1, RALBP1, SPATA13
The pairs below are inferred automatically from reactions and complexes. Any citations are for those, not for the pair itself.

Binary relations derived from the pathway's reactions:
- Each of APC, ARHGDIA, GIT1, PLCG1 changes the state of CDC42 [PMID 1429634, 1439791, 1956381, 8798610, 8969170, 10523665 and 44 more].
- Each of ARHGAP1, ARHGAP10, ARHGAP17, RALBP1 changes the state of CDC42 [PMID 7479768, 7673236, 8021274, 8537347, 8649427, 9268338 and 61 more].
- ARHGEF7 changes the state of CDC42 [PMID 1429634, 1439791, 1956381, 8798610, 8969170, 10523665 and 52 more].
- Each of DOCK11, SPATA13 changes the state of CDC42 [PMID 1429634, 1439791, 1956381, 7479768, 7721814, 7753201 and 119 more].
- RACGAP1 changes the state of CDC42 [PMID 7479768, 7673236, 8021274, 8537347, 8649427, 9268338 and 59 more].
- ARHGDIA controls transport of CDC42 [PMID 19581296].
- Found in complexes with one another: ARHGEF7, GIT1, PLCG1 [PMID 15182672, 16944954, 18716323, 22179838].
- Found in complexes with one another: APC, SPATA13.
- Found in complexes with one another: CDC42, DOCK11.